CDP-choline (Homo sapiens): relations recorded in Recon X
These relations were computed from reaction records, so a cited paper may support only one of the underlying steps.

CDP-choline is produced from CTP(4-) [PMID 9593753]; choline phosphate(1-).
CDP-choline is used to produce 1,2-diacyl-sn-glycero-3-phosphocholine(1+); 2-acyl-1-alkyl-sn-glycero-3-phosphocholine; cytidine 5'-monophosphate(2-) [PMID 10191259, 10893425, 12216837, 12221122].
CDP-choline reacts with 1-alkyl-2-acyl-sn-glycerol; diglyceride.